# eukaryotic translation initiation factor 4E binding protein 2
KEGG ortholog K18644
Symbol: EIF4EBP2

## Pathways
  Longevity regulating pathway - multiple species (map04213)

## Functional classification
  KEGG Orthology (KO) > Brite Hierarchies > Protein families: genetic information processing > Messenger RNA biogenesis
  Messenger RNA biogenesis > Eukaryotic type > mRNA surveillance and transport factors > Transport factors > eIF4F and regulatory proteins

## Genes in model organisms
  Homo sapiens (human): EIF4EBP2
  Mus musculus (house mouse): Eif4ebp2
  Drosophila melanogaster (fruit fly): Thor
  Rattus norvegicus (rat): Eif4ebp2
  Danio rerio (zebrafish): eif4ebp2

## Cross-references
  GO: 0008190

## References
  Pause A et al. Insulin-dependent stimulation of protein synthesis by phosphorylation of a regulator of 5'-cap function. Nature 371:762-7 (1994) PMID:7935836
  Ayuso MI et al. The translational repressor eIF4E-binding protein 2 (4E-BP2) correlates with selective delayed neuronal death after ischemia. J Cereb Blood Flow Metab 33:1173-81 (2013) doi:10.1038/jcbfm.2013.60
